Drug: Londamocitinib xinafoate (USAN)
KEGG drug D13041

[Properties]
Formula: C28H31F2N7O4S. C11H8O3
Exact mass: 787.2600
Mol weight: 787.83

[Efficacy]
Antiasthmatic, Anti-inflammatory, Janus kinase (JAK) inhibitor

[Pathways of the targets]
Th1 and Th2 cell differentiation (hsa04658)

[Interactions]
DDI search

[Class]
Anti-inflammatory
DG01985 Disease modifying anti-rheumatic drug (DMARD)
DG02020 JAK inhibitor

[Comment]
Treatment of asthma and respiratory diseases
